Caption: Schematic diagram of miR‐1258/GRB2/Erk pathway
Paper: MicroRNA‐1258 suppresses tumour progression via GRB2/Ras/Erk pathway in non‐small‐cell lung cancer. Wei Jiang, et al. Cell Prolif. 2018 Dec;51(6):e12502. PMC6528891, F7
Pathway figure: MiR‐1258/GRB2/Erk pathway
